Organism: Homo sapiens

Regulation collected from pathway and interaction resources:
- EFNB2 (Ephrin-B2) activates [this gene product] [CellCall, CellChatDB, CellPhoneDB, CellTalkDB, DLRP, EMBRACE, Fantom5, HINT, HPMR, HPRD, ICELLNET, IntAct, Ramilowski2015, STRING, SignaLink3, Wang, connectomeDB2020, iTALK; PMID 12051776, 7534404, 9718367, 15114347, 16867992, 26481148, 33961781, 24003208, 11114742, 18988627, 23331499, 9576626]
- EFNB3 (Ephrin-B3) acts on [this gene product] [CellCall, CellChatDB, CellPhoneDB, CellTalkDB, DLRP, EMBRACE, ICELLNET, LRdb, Ramilowski2015, connectomeDB2020, iTALK; PMID 9330863, 15114347, 8755474, 24003208, 11114742]
- EFNB1 (Ephrin-B1) activates [this gene product] [CellCall, CellChatDB, CellPhoneDB, CellTalkDB, DLRP, EMBRACE, Fantom5, HPMR, ICELLNET, Ramilowski2015, SIGNOR, Wang, connectomeDB2020, iTALK; PMID 9330863, 15114347, 24003208, 11114742]
- EPO (Erythropoietin) acts on [this gene product] [CellTalkDB, ICELLNET, connectomeDB2020; PMID 26481148, 25586589]
- HOXA9 (Homeobox protein Hox-A9) induces transcription of [this gene product] [ExTRI, HTRI, HTRIdb, DoRothEA confidence D; PMID 14764452]
- RBPJ (Recombining binding protein suppressor of hairless) represses transcription of [this gene product] [GOA; PMID 17336907]
- hsa-miR-20b-5p targets the mRNA of [this gene product] [miRTarBase; PMID 22438230]
- Small molecules without a cited paper, each acts on [this gene product]: 3081361 [CancerDrugsDB]

Intercellular roles and location: adhesion, cell adhesion, cell surface, cell surface ligand, extracellular, intracellular, plasma membrane, plasma membrane transmembrane, receptor, transmembrane, transmembrane predicted
NetPath pathways: Epidermal growth factor receptor (EGFR)
SignaLink pathways: Receptor tyrosine kinase

Target: EPHB4
Identifier: P54760
Protein name: Ephrin type-B receptor 4